# hsa-miR-2355-5p

Organism: Homo sapiens
Source: DIANA-TarBase

Experimentally supported targets (100):
- DAGLB (diacylglycerol lipase beta)
- FGGY (FGGY carbohydrate kinase domain containing)
- CREB3L2 (cAMP responsive element binding protein 3 like 2)
- POLR1A (RNA polymerase I subunit A)
- STAM2 (signal transducing adaptor molecule 2)
- ARRDC3 (arrestin domain containing 3)
- SEC24C (SEC24 homolog C, COPII component)
- KIDINS220 (kinase D interacting substrate 220)
- C2CD3 (C2 domain containing 3 centriole elongation regulator)
- BNIP5 (BCL2 interacting protein 5)
- HTATIP2 (HIV-1 Tat interactive protein 2)
- IGF2 (insulin like growth factor 2)
- HNRNPH3 (heterogeneous nuclear ribonucleoprotein H3)
- MAT1A (methionine adenosyltransferase 1A)
- PTPRU (protein tyrosine phosphatase receptor type U)
- CDKN1A (cyclin dependent kinase inhibitor 1A)
- RAB11FIP1 (RAB11 family interacting protein 1)
- IARS1 (isoleucyl-tRNA synthetase 1)
- CREBZF (CREB/ATF bZIP transcription factor)
- DR1 (down-regulator of transcription 1)
- CAPN2 (calpain 2)
- ERCC6 (ERCC excision repair 6, chromatin remodeling factor)
- SLC39A1 (solute carrier family 39 member 1)
- SMAD3 (SMAD family member 3)
- ERP29 (endoplasmic reticulum protein 29)
- COL15A1 (collagen type XV alpha 1 chain)
- DNMT3A (DNA methyltransferase 3 alpha)
- CERS2 (ceramide synthase 2)
- ERRFI1 (ERBB receptor feedback inhibitor 1)
- TRIB3 (tribbles pseudokinase 3)
- AGFG1 (ArfGAP with FG repeats 1)
- AQP3 (aquaporin 3 (Gill blood group))
- DPT (dermatopontin)
- NCOA6 (nuclear receptor coactivator 6)
- CDK6 (cyclin dependent kinase 6)
- LAMC2 (laminin subunit gamma 2)
- BRWD1 (bromodomain and WD repeat domain containing 1)
- ATF3 (activating transcription factor 3)
- NFIC (nuclear factor I C)
- NBR1 (NBR1 autophagy cargo receptor)
- MATR3 (matrin 3)
- RING1 (ring finger protein 1)
- DIAPH1 (diaphanous related formin 1)
- GCC1 (GRIP and coiled-coil domain containing 1)
- CELF1 (CUGBP Elav-like family member 1)
- CASKIN1 (CASK interacting protein 1)
- PKNOX1 (PBX/knotted 1 homeobox 1)
- RIMOC1 (RAB7A interacting MON1-CCZ1 complex subunit 1)
- ACVR1B (activin A receptor type 1B)
- GNG2 (G protein subunit gamma 2)
- DAGLA (diacylglycerol lipase alpha)
- TRMT9B (tRNA methyltransferase 9B (putative))
- SELENOT (selenoprotein T)
- ZC3H11A (zinc finger CCCH-type containing 11A)
- FBXW8 (F-box and WD repeat domain containing 8)
- MAP3K11 (mitogen-activated protein kinase kinase kinase 11)
- TMEM167A (transmembrane protein 167A)
- JMJD1C (jumonji domain containing 1C)
- ACTR8 (actin related protein 8)
- SF3B2 (splicing factor 3b subunit 2)
- KIRREL1 (kirre like nephrin family adhesion molecule 1)
- BDP1 (BDP1 general transcription factor IIIB subunit)
- ZFYVE9 (zinc finger FYVE-type containing 9)
- MOB1B (MOB kinase activator 1B)
- MORN2 (MORN repeat containing 2)
- PER1 (period circadian regulator 1)
- TMEM121B (transmembrane protein 121B)
- HIPK1 (homeodomain interacting protein kinase 1)
- ZNF7 (zinc finger protein 7)
- RHOB (ras homolog family member B)
- PHRF1 (PHD and ring finger domains 1)
- MAT2A (methionine adenosyltransferase 2A)
- CDK16 (cyclin dependent kinase 16)
- DRAM2 (DNA damage regulated autophagy modulator 2)
- TIE1 (tyrosine kinase with immunoglobulin like and EGF like domains 1)
- KCNMA1 (potassium calcium-activated channel subfamily M alpha 1)
- PGPEP1 (pyroglutamyl-peptidase I)
- CHD8 (chromodomain helicase DNA binding protein 8)
- ZG16 (zymogen granule protein 16)
- ZNF761 (zinc finger protein 761)
- ATP11C (ATPase phospholipid transporting 11C (ATP11C blood group))
- COPS8 (COP9 signalosome subunit 8)
- SCRIB (scribble planar cell polarity protein)
- COL3A1 (collagen type III alpha 1 chain)
- REEP5 (receptor accessory protein 5)
- FBXO7 (F-box protein 7)
- TNRC6A (trinucleotide repeat containing adaptor 6A)
- ZNF154 (zinc finger protein 154)
- HMGCR (3-hydroxy-3-methylglutaryl-CoA reductase)
- KDM3B (lysine demethylase 3B)
- WDHD1 (WD repeat and HMG-box DNA binding protein 1)
- DNAJC7 (DnaJ heat shock protein family (Hsp40) member C7)
- NAT14 (N-acetyltransferase 14 (putative))
- CGN (cingulin)
- CFAP36 (cilia and flagella associated protein 36)
- STX2 (syntaxin 2)
- ACAN (aggrecan)
- LGALS3 (galectin 3)
- SGTA (small glutamine rich tetratricopeptide repeat co-chaperone alpha)
- H2AC25 (H2A clustered histone 25)
